Organism: Bacillus subtilis 168
Source: DBTBS 4.1

Genes
Genes Synonyms Direction Genome position Function COG ID
addB
+ 1136320..1139820 COG3857L
addA recE5 + 1139807..1143505 COG1074L

Operon evidence: Genome analysis
Reference: Kooistra J & Venema G (1991)
Comments: Terminator stem loop contains four subsequent mismatches.

Promoters

Binding factor Regulation Location Absolute position Binding seq.(cis-element) Experimental evidence
ComK Positive -90:-67 1136202..1136225 TGCGGAGATAATCAGCTTTTTATA Haijema BJ, et al. (1995): DB OV RG DP GS
Hamoen LW, et al. (1998): FT
ComK Positive -67:-41 1136225..1136251 ATGTGAAAAGGCCGTTTTTACCAATAG Haijema BJ, et al. (1995): DB OV RG DP GS
Hamoen LW, et al. (1998): FT
SigA Promoter -48:+20 1136244..1136311 ACCAATAGATCAGATTGGTCATTTTCGTCAACATTCGATAAAATATAGAGAGATAAAAAGAGAGGGGT Haijema BJ, et al. (1995): PE

Terminator

Terminator sequence Absolute position Position from stop codon Free energy [kcal/mol] Downstream of
TAGCGAGATCCATAAGCTCCGGAATTTCAGGCGGAGCGGGTCTCGTTTTCT
  >>>>>>>>>>>>>>>>>>>          <<<<<<<<<<<<<<<
1143505..1143548
0..43
-25.4
addA

Regulated operon: addBA
